Organism: Homo sapiens

Regulation collected from pathway and interaction resources:
ATM (Serine-protein kinase ATM) acts on [this gene product] [SPIKE; PMID 17525332]
Signalling regulators without a cited paper, each activates [this gene product]: MCM7, POLD1, POLD2, POLD3, POLD4, POLE, POLE2 [Wang]
Signalling regulators without a cited paper, each inhibits [this gene product]: YWHAZ [Wang]
AHR (Aryl hydrocarbon receptor) induces transcription of [this gene product] [GEREDB, TRRUST, DoRothEA confidence D; PMID 12417031, 20190398]
CREB1 (Cyclic AMP-responsive element-binding protein 1) induces transcription of [this gene product] [Pavlidis2021; PMID 25541153]
E2F4 (Transcription factor E2F4) induces transcription of [this gene product] [DoRothEA-A, HTRIdb, PAZAR, ReMap, RegNetwork, TRED, DoRothEA confidence A; PMID 17531812]
STAT6 (Signal transducer and activator of transcription 6) regulates transcription of [this gene product] [PAZAR; PMID 21828071]
Binding partners, no direction known: PCNA [HINT, HPRD; PMID 10051561, 12171929, 38669181, 14657243, 9092549]; RAD17 [HINT, Wang; PMID 14605214, 14624239, 33961781, 35271311, 35819203]; RFC1 [HINT, HPRD, SPIKE, Wang; PMID 8692848, 9488738, 17145710]; RFC2 [HINT, SPIKE, Wang; PMID 35819203, 38669181, 9488738, 17145710]; RFC4 [HINT, HPRD, HuRI, IntAct, SPIKE, Wang; PMID 33961781, 35819203, 38669181, 8692848, 9092549, 9488738, 32296183, 17145710]; RFC5 [HINT, Wang; PMID 33961781, 35819203, 38669181]

Intercellular roles and location: intracellular

Target: RFC3
Identifier: P40938
Protein name: Replication factor C subunit 3